SRT2183
Homo sapiens, Comparative Toxicogenomics Database, MeSH C525423

SRT2183 results in increased expression of mRNA:
- BAG3, BCL2, BCL2L11, BIRC3, BNIP3L, BTG2, CASP10, CASP5, CIDEA, DDIT3, GADD45A, GADD45G, GML, IP6K3, PCBP4, PPP1R15A, TNFRSF25, TP73 (PMID 23681230)

SRT2183 results in decreased expression of protein:
- MYC, STAT3 (PMID 23681230)

SRT2183 results in decreased acetylation of protein:
- RELA, STAT3 (PMID 23681230)

SRT2183 results in increased expression of protein modified form:
- H2AX (PMID 23681230)

SRT2183 results in decreased expression of protein modified form:
- STAT3 (PMID 23681230)

Interactions in context:
- Panobinostat promotes the reaction [SRT2183 results in increased expression of GADD45A mRNA] (PMID 23681230)
- SRT2183 promotes the reaction [Panobinostat results in increased expression of GADD45A mRNA] (PMID 23681230)
- GADD45G protein affects the susceptibility to SRT2183 (PMID 23681230)
- GADD45G protein affects the susceptibility to [SRT2183 co-treated with Panobinostat] (PMID 23681230)
- Panobinostat promotes the reaction [SRT2183 inhibits the reaction [STAT3 protein binds to GADD45G promoter]] (PMID 23681230)
- Panobinostat promotes the reaction [SRT2183 results in increased expression of GADD45G mRNA] (PMID 23681230)
- SRT2183 inhibits the reaction [RELA protein modified form binds to GADD45G promoter] (PMID 23681230)
- SRT2183 inhibits the reaction [STAT3 protein modified form binds to GADD45G promoter] (PMID 23681230)
- SRT2183 promotes the reaction [Panobinostat results in increased expression of GADD45G mRNA] (PMID 23681230)
- Panobinostat promotes the reaction [SRT2183 results in increased expression of H2AX protein modified form] (PMID 23681230)
- Panobinostat promotes the reaction [SRT2183 results in decreased expression of MYC protein] (PMID 23681230)
- [Panobinostat co-treated with SRT2183] results in increased acetylation of TP53 protein (PMID 23681230)

Effects on cell and tissue processes:
- Panobinostat promotes the reaction [SRT2183 affects negative regulation of cell population proliferation], in Lymphatic System, Cell Line, Tumor (PMID 23681230)
- SRT2183 affects negative regulation of cell population proliferation, in Lymphatic System, Cell Line, Tumor (PMID 23681230)
- SRT2183 promotes the reaction [Panobinostat affects negative regulation of cell population proliferation], in Lymphatic System, Cell Line, Tumor (PMID 23681230)
- Panobinostat promotes the reaction [SRT2183 affects negative regulation of NF-kappaB transcription factor activity], in Lymphatic System, Cell Line, Tumor (PMID 23681230)
- SRT2183 affects negative regulation of NF-kappaB transcription factor activity, in Lymphatic System, Cell Line, Tumor (PMID 23681230)
- Panobinostat promotes the reaction [SRT2183 affects positive regulation of apoptotic process], in Lymphatic System, Cell Line, Tumor (PMID 23681230)
- SRT2183 affects positive regulation of apoptotic process, in Lymphatic System, Cell Line, Tumor (PMID 23681230)
- SRT2183 promotes the reaction [Panobinostat affects positive regulation of apoptotic process], in Lymphatic System, Cell Line, Tumor (PMID 23681230)
- SRT2183 affects regulation of transcription from RNA polymerase II promoter in response to DNA damage, in Lymphatic System, Cell Line, Tumor (PMID 23681230)
